# ACE2-TMPRSS2 complex

Organism: Homo sapiens
Source: CORUM
Cell line: 293T cells
Purification: coimmunoprecipitation
Reference: PMID 21068237

Subunits (2):
- ACE2 (angiotensin converting enzyme 2): Angiotensin-converting enzyme 2
- TMPRSS2 (transmembrane serine protease 2): Transmembrane protease serine 2

Functions: symbiont entry into host cell
